Text mining of the figure suggests these Homo sapiens genes: MAPK1, MAPK3, MAPK14, MAPK8, MAPK13, NFKB2, MAPK10, MAPK12, NFKB1, MAPK9, RELA, RELB, REL, MAPK11

Caption: (Pro)renin (PRR) Induces Renal Damage Via cyclooxygenase-2 (COX-2) signaling. High glucose upregulates PRR, which in turn augments renal expression of COX-2 via activation the Ang II, ERK1/2, MAPK and NF-κB pathway leading to renal damage. COX-2 feedbacks on PRR further amplifying the renal injury.
Paper: Interaction of the renin angiotensin and cox systems in the kidney. Syed S. Quadri, et al. Front Biosci (Schol Ed). ;8:215-226. PMC5119519, Figure 4
Pathway figure: (Pro)renin (PRR) Induces Renal Damage Via cyclooxygenase-2 (COX-2) signaling
